Isoflurophate
Macaca, Comparative Toxicogenomics Database, MeSH D007531

Interactions in context:
- Isoflurophate inhibits the reaction [BCHE protein results in increased hydrolysis of Butyrylthiocholine] (PMID 32278739)
- pralidoxime inhibits the reaction [Isoflurophate inhibits the reaction [BCHE protein results in increased hydrolysis of Butyrylthiocholine]] (PMID 32278739)
